atp6v0cb (ZFIN:ZDB-GENE-030131-4127)
GO-CAM causal activity model. Organism: Danio rerio.

Annotated activities:
- atp6v0cb has voltage-gated calcium channel activity [mutant phenotype: PMID 20839327]
Other statements:
- atp6v0cb (located in presynaptic active zone) [direct assay: PMID 20839327]
- atp6v0cb (located in synaptic vesicle) [direct assay: PMID 20839327]